METTL18 (Homo sapiens): relations recorded in Comparative Toxicogenomics Database

METTL18 is affected by (-)-epigallocatechin 3-gallate [PMID 22079256]; 17beta-estradiol [PMID 23019147]; 2,2',5,5'-tetrachlorobiphenyl [PMID 36804509]; Delta(9)-tetrahydrocannabinol [PMID 29691375]; Lactic Acid [PMID 30851411]; Resveratrol [PMID 19167446]; acrolein [PMID 32699268]; alpha-pinene [PMID 32699268]; aristolochic acid A [PMID 33212167]; benzo[a]pyrene diol epoxide I [PMID 20382639]; cadmium atom [PMID 35301059]; copper(II) sulfate [PMID 19549813]; formaldehyde [PMID 20655997]; iron dichloride [PMID 35984750]; methyl methanesulfonate [PMID 23649840]; ozone [PMID 32699268, 35430440]; paracetamol [PMID 21420995, 33387578]; potassium chromate [PMID 22079256]; quercetin [PMID 21632981]; sodium arsenite [PMID 29319823]; thimerosal [PMID 27188386]; trichostatin A [PMID 28542535]; urethane [PMID 28818685]; valproic acid [PMID 22083351, 23179753, 25979313, 29154799]; volatile organic compound [PMID 32699268].
METTL18 is affected by vorinostat [PMID 22083351, 27188386].